MNXR144594: [poly-N-acetyl-D-glucosaminyl-(1->4)-(N-acetyl-D-muramoylpentapeptide)]-diphosphoundecaprenol:[N-acetyl-D-glucosaminyl-(1->4)-N-acetyl-D-muramoylpentapeptide]-diphosphoundecaprenol polysaccharidetransferase

Reaction: di-trans,octa-cis-undecaprenyl diphosphate = di-trans,octa-cis-undecaprenyl diphospho-[N-acetyl-alpha-D-glucosaminyl-(1->4)]-N-acetyl-alpha-D-muramoyl-L-alanyl-D-glutamyl-meso-2,6-diaminopimeloyl-D-alanyl-D-alanine
Not balanced or not checked.
Compounds:
- di-trans,octa-cis-undecaprenyl diphosphate (MNXM1364683; chebi:58405), C55H89O7P2, charge -3, SMILES CC(C)=CCC/C(C)=C/CC/C(C)=C/CC/C(C)=C\CC/C(C)=C\CC/C(C)=C\CC/C(C)=C\CC/C(C)=C\CC/C(C)=C\CC/C(C)=C\CC/C(C)=C\COP(=O)([O-])OP(=O)([O-])[O-]
- di-trans,octa-cis-undecaprenyl diphospho-[N-acetyl-alpha-D-glucosaminyl-(1->4)]-N-acetyl-alpha-D-muramoyl-L-alanyl-D-glutamyl-meso-2,6-diaminopimeloyl-D-alanyl-D-alanine (MNXM1370101; chebi:61388), C95H152N8O28P2, charge -4, SMILES CC(=O)N[C@H]1[C@H](O[C@H]2[C@H](O[C@H](C)C(=O)N[C@@H](C)C(=O)N[C@H](CCC(=O)N[C@@H](CCC[C@@H]([NH3+])C(=O)[O-])C(=O)N[C@H](C)C(=O)N[C@H](C)C(=O)[O-])C(=O)[O-])[C@@H](NC(C)=O)[C@@H](OP(=O)([O-])OP(=O)([O-])OC/C=C(/C)CC/C=C(/C)CC/C=C(/C)CC/C=C(/C)CC/C=C(/C)CC/C=C(/C)CC/C=C(/C)CC/C=C(/C)CC/C=C(\C)CC/C=C(\C)CCC=C(C)C)O[C@@H]2CO)O[C@H](CO)[C@@H](O)[C@@H]1O
EC numbers: 2.4.1.129 (Transferred entry: 2.4.99.28)

The same reaction in each source database:
- ModelSEED rxn06718 ([poly-N-acetyl-D-glucosaminyl-(1->4)-(N-acetyl-D-muramoylpentapeptide)]-diphosphoundecaprenol:[N-acetyl-D-glucosaminyl-(1->4)-N-acetyl-D-muramoylpentapeptide]-diphosphoundecaprenol polysaccharidetransferase; R04519; bactoprenyldiphospho-N-acetylmuramoyl-(N-acetyl-D-glucosaminyl)-pentapeptide:peptidoglycan N-acetylmuranoyl-N-acetyl-D-glucosaminyltransferase): Undecaprenyl-diphospho-N-acetylmuramoyl--N-acetylglucosamine-L-ala-D-glu-meso-2-6-diaminopimeloyl-D-ala-D-ala = Bactoprenyl diphosphate
- ModelSEED rxn40626: GlcNAc-(1->4)-MurNAc-pentapeptide-diphosphoundecaprenol = Bactoprenyl diphosphate
